Neutrophil elastase (gene ELANE, UniProt Q3UP87, HMDBP13386); also called Elastase-2, Leukocyte elastase

Organism: Mus musculus
EC: 3.4.21.37
Specific function: Medullasin modifies the functions of natural killer cells, monocytes and granulocytes. Inhibits C5a-dependent neutrophil enzyme release and chemotaxis (By similarity). Capable of killing E.coli; probably digests outer membrane protein A (ompA) in E.coli (PubMed:10947984).
Domains: Trypsin (PF00089)

Pathways:
Neutrophil extracellular trap formation (map04613); Systemic lupus erythematosus (map05322); Transcriptional misregulation in cancer (map05202)

Associated metabolites:
Elastin

Gene Ontology:
Biological process: leukocyte migration; negative regulation of interleukin-8 production; phagocytosis; response to yeast; defense response to fungus; positive regulation of immune response; defense response to bacterium; positive regulation of smooth muscle cell proliferation; response to UV; positive regulation of interleukin-8 production; acute inflammatory response to antigenic stimulus; negative regulation of transcription from RNA polymerase II promoter; biosynthetic process of antibacterial peptides active against Gram-negative bacteria; leukocyte migration involved in inflammatory response; response to lipopolysaccharide; negative regulation of chemokine production; neutrophil-mediated killing of fungus; neutrophil-mediated killing of gram-negative bacterium; positive regulation of leukocyte tethering or rolling; proteolysis
Cellular component: collagen-containing extracellular matrix; cytoplasm; transcriptional repressor complex; secretory granule; cell surface; extracellular space
Molecular function: serine-type endopeptidase activity; protease binding; transcription corepressor activity; cytokine binding; peptidase activity; endopeptidase activity; heparin binding

References:
PMID 15489334, PMID 16141072, PMID 10947984, PMID 8035830